A biochemical reaction

Equation
Phosphoenolpyruvate + D-Mannose 6-phosphate + H2O <=> 3-Deoxy-D-glycero-D-galacto-non-2-ulopyranosonate 9-phosphate + Orthophosphate

Compounds
- H2O (C00001, H2O)
- Orthophosphate (C00009, H3PO4)
- Phosphoenolpyruvate (C00074, C3H5O6P)
- D-Mannose 6-phosphate (C00275, C6H13O9P)
- 3-Deoxy-D-glycero-D-galacto-non-2-ulopyranosonate 9-phosphate (C21383, C9H17O12P)

Substrate-product pairs
- D-Mannose 6-phosphate / 3-Deoxy-D-glycero-D-galacto-non-2-ulopyranosonate 9-phosphate (RC00159)

Pathways
- Biosynthesis of various nucleotide sugars (map00541)
- Metabolic pathways (map01100)
- Biosynthesis of nucleotide sugars (map01250)

Modules
- CMP-KDN biosynthesis, Man-6P => CMP-KDN (M00954)

Name of this reaction: phosphoenolpyruvate:D-mannose-6-phosphate 1-(2-carboxy-2-oxoethyl)transferase
KEGG reaction R11439

Enzymes
- 3-deoxy-D-glycero-D-galacto-nonulopyranosonate 9-phosphate synthase (EC 2.5.1.132)

Orthologs
- sialic acid synthase (NANS, SAS, K05304): human NANS
- 3-deoxy-D-glycero-D-galacto-nononate 9-phosphate synthase (K21279)

Cross-references
- RHEA: 49203
